Reaction: NADP(+) (MNXM5) + an omega-hydroxy fatty acid (MNXM729098) + H2O (WATER) = Fatty-Acids (MNXM728578) + O2 (MNXM735438) + NADPH (MNXM738702)
Not balanced or not checked.
Compounds:
- NADP(+) (MNXM5; chebi:58349), C21H25N7O17P3, charge -3, SMILES NC(=O)C1=CC=C[N+]([C@@H]2O[C@H](COP(=O)([O-])OP(=O)([O-])OC[C@H]3O[C@@H](N4C=NC5=C4N=CN=C5N)[C@H](OP(=O)([O-])[O-])[C@@H]3O)[C@@H](O)[C@H]2O)=C1
- an omega-hydroxy fatty acid (MNXM729098; chebi:76307), C2H3O3*, charge -1, SMILES O=C([O-])[*]CO
- H2O (WATER; mnx:WATER), H2O, charge 0, SMILES [H]O[H]
- Fatty-Acids (MNXM728578; seedM:cpd27058), CHO2*, charge 0, SMILES [*]C(=O)O[H]
- O2 (MNXM735438; chebi:15379), O2, charge 0, SMILES O=O
- NADPH (MNXM738702; chebi:57783), C21H26N7O17P3, charge -4, SMILES NC(=O)C1=CN([C@@H]2O[C@H](COP(=O)([O-])OP(=O)([O-])OC[C@H]3O[C@@H](N4C=NC5=C4N=CN=C5N)[C@H](OP(=O)([O-])[O-])[C@@H]3O)[C@@H](O)[C@H]2O)C=CC1

The same reaction in each source database:
- ModelSEED: NADPH + O2 + H+ + Fatty-Acids = H2O + NADP + OMEGA-HYDROXY-FATTY-ACID

Names: fatty acid omega-hydroxylase

Source identifiers: ModelSEED rxn47109
MetaNetX MNXR187271
